2-Dehydro-3-deoxy-D-pentonate (cpd00520) in ModelSEED biochemistry

formula C5H7O5, charge -1, mass 147.0; SMILES O=C([O-])C(=O)C[C@H](O)CO; InChIKey UQIGQRSJIKIPKZ-VKHMYHEASA-M

Synonyms: (4S)-4,5-Dihydroxy-2-oxopentanoate; (4S)-4,5-dihydroxy-2-oxopentanoate; 2-Dehydro-3-deoxy-D-arabinonate; 2-Dehydro-3-deoxy-D-xylonate; 2-dehydro-3-deoxy-D-arabinonate; 2-dehydro-3-deoxy-D-xylonate; 2-keto-3-deoxy-D-arabinonate; 2-keto-3-deoxy-D-pentonate

KEGG C00684, C03826; MetaCyc 2-DH-3-DO-D-ARABINONATE; ChEBI 16699

Formed in:
- D-Xylonate => H2O + 2-Dehydro-3-deoxy-D-pentonate (rxn01753, EC 4.2.1.82)
- L-Arabinonate => H2O + 2-Dehydro-3-deoxy-D-pentonate (rxn01828, EC 4.2.1.25)
- D-Arabinonate => H2O + 2-Dehydro-3-deoxy-D-pentonate (rxn02172, EC 4.2.1.5)
- D-xylonate => H2O + 2-Dehydro-3-deoxy-D-pentonate (rxn27446, EC 4.2.1.82)
- D-Ribonate => H2O + 2-Dehydro-3-deoxy-D-pentonate (rxn50594)
Consumed in:
- 2-Dehydro-3-deoxy-D-pentonate <=> Pyruvate + Glycolaldehyde (rxn01306, EC 4.1.2.28)
- NAD + 2-Dehydro-3-deoxy-D-pentonate <=> NADH + H+ + (4S)-5-Hydroxy-2,4-dioxopentanoate (rxn06670, EC 1.1.1.-)
- NAD + 2-Dehydro-3-deoxy-D-pentonate <=> NADH + H+ + 5-Hydroxy-2,4-dioxopentanoate (rxn11600)
- 2-Dehydro-3-deoxy-D-pentonate => H2O + 2,5-Dioxopentanoate (rxn16048, EC 4.2.1.141)